Pathway figure: a Nucleotide sugar biosynthesis pathway of Escherichia coli
Paper: Biosynthesis of three N-acetylaminosugar-conjugated flavonoids using engineered Escherichia coli. A Ra Cho, et al. Microb Cell Fact. 2016;15:182. PMC5078965, Fig. 1
Text mining of the figure suggests these Homo sapiens genes: PDE6G, VCAN

Caption: a Nucleotide sugar biosynthesis pathway of Escherichia coli. UDP-glucose to UDP-N-acetyl-d-glucosamine is an endogenous pathway. Genes introduced into E. coli to synthesize UDP-2-acetamide-2,6-dideoxy-β-l-arabinos-hex-4-ulose, UDP-N-acetylquinovosamine, UDP-N-acetyl-d-glucosaminuronic acid, and UDP-N-acetyl-d-xylosamine are indicated in the gray box. galU UDP-glucose 1-phosphate uridylyltransferase; pgm phosphoglucomutase; pgi phosphoglucoisomerase; glmS l-glutamate d-fructose 6-phosphate aminotransferase; glmM phophoglucosamine mutase; glmU glucosamine-1-phosphate acetyltransferase; UDP-GlcNAc 6-DH UDP-N-acetylglucosamine 6-dehydrogenase; UXNAcS UDP-N-acetylxylosamine synthase; Pdeg UDP-N-acetylglucosamine C4,6-dehydratase; Preq UDP-4-reductase. b Reaction scheme of synthesis of quercetin 3-O-(N-acetyl) quinovosamine, quercetin 3-O-(N-acetyl) xylosamine, and luteolin O-(N-acetyl)glucosaminuronic acid
